DDX58-MAVS-STING1 complex
Homo sapiens, CORUM

RIG-I is recruited to the VISA-MITA complex on mitochondria upon viral infection. MITA and VISA are constitutively localized to the outer membrane of mitochondria as a complex also in uninfected cells.

Synonyms: RIG-I-MAVS-STING complex; RIG-I-VISA-MITA complex; DDX58-TMEM17-MAVS complex
Functions: pattern recognition receptor signaling pathway; positive regulation of type I interferon production; positive regulation of interferon-beta production; RIG-I signaling pathway; innate immune response; defense response to virus
Cell line: HEK293 cells, infected with SeV
Purification: anti tag coimmunoprecipitation
Reference: PMID 18818105

Subunits (3):
- MAVS (mitochondrial antiviral signaling protein): Mitochondrial antiviral-signaling protein
- RIGI (RNA sensor RIG-I): Antiviral innate immune response receptor RIG-I
- STING1 (stimulator of interferon response cGAMP interactor 1): Stimulator of interferon genes protein
